Organism: Homo sapiens
Source: CORUM
Cell line: proliferating FT Jurkat cells
Purification: cross-linking study
Reference: PMID 29106904

Subunits (6):
- ACTB (actin beta): Actin, cytoplasmic 1
- ANP32A (acidic nuclear phosphoprotein 32 family member A): Acidic leucine-rich nuclear phosphoprotein 32 family member A
- C1QBP (complement C1q binding protein): Complement component 1 Q subcomponent-binding protein, mitochondrial
- PSMA1 (proteasome 20S subunit alpha 1): Proteasome subunit alpha type-1
- PTMA (prothymosin alpha): Prothymosin alpha
- SLC25A3 (solute carrier family 25 member 3): Solute carrier family 25 member 3

Complex: ACTB-ANP32A-C1QBP-PSMA1-PTMA-PSMA1 complex
Synonyms: C34 complex
Functions: cell population proliferation; negative regulation of apoptotic process; regulation of mitochondrial membrane permeability
